austenitic steel
Homo sapiens, Comparative Toxicogenomics Database, MeSH C426023

Austenitic steel analog results in increased expression of mRNA:
- FAS (PMID 23638002)

Interactions in context:
- [Nickel co-treated with austenitic steel analog] results in increased expression of ATG12 mRNA (PMID 23638002)
- [Nickel co-treated with austenitic steel analog] results in increased expression of ATG5 mRNA (PMID 23638002)
- [Nickel co-treated with austenitic steel analog] results in increased expression of ATG7 mRNA (PMID 23638002)
- [Nickel co-treated with austenitic steel analog] results in increased expression of CASP3 mRNA (PMID 23638002)
- [Nickel co-treated with austenitic steel analog] results in increased expression of CASP8 mRNA (PMID 23638002)
- [Nickel co-treated with austenitic steel analog] results in increased expression of CASP9 mRNA (PMID 23638002)
- [Nickel co-treated with austenitic steel analog] results in increased expression of CCNA1 mRNA (PMID 23638002)
- [Nickel co-treated with austenitic steel analog] results in decreased expression of CCND1 mRNA (PMID 23638002)
- [Nickel co-treated with austenitic steel analog] results in increased expression of CCNE2 mRNA (PMID 23638002)
- [Nickel co-treated with austenitic steel analog] results in increased expression of FAS mRNA (PMID 23638002)

Effects on cell and tissue processes:
- austenitic steel analog results in increased apoptotic process, in Human Umbilical Vein Endothelial Cells (PMID 23638002)
- [Nickel co-treated with austenitic steel analog] results in increased apoptotic process, in Human Umbilical Vein Endothelial Cells (PMID 23638002)
- austenitic steel analog results in increased cell population proliferation, in Human Umbilical Vein Endothelial Cells (PMID 23638002)
- [Nickel co-treated with austenitic steel analog] results in increased cell population proliferation, in Human Umbilical Vein Endothelial Cells (PMID 23638002)
